MNXR177189: di-homo-gamma-linolenate delta5 desaturase

Reaction: (5Z,8Z,11Z,14Z)-eicosatetraenoate (MNXM1107770) + Acceptor (MNXM8975) + 2 H2O (WATER) = (8Z,11Z,14Z)-eicosatrienoate (MNXM1370278) + a reduced two electron carrier (MNXM36) + O2 (MNXM735438)
Not balanced or not checked.
Compounds:
- (5Z,8Z,11Z,14Z)-eicosatetraenoate (MNXM1107770; chebi:32395), C20H31O2, charge -1, SMILES CCCCC/C=C\C/C=C\C/C=C\C/C=C\CCCC(=O)[O-]
- Acceptor (MNXM8975; keggC:C00028)
- H2O (WATER; mnx:WATER), H2O, charge 0, SMILES [H]O[H]
- (8Z,11Z,14Z)-eicosatrienoate (MNXM1370278; chebi:71589), C20H33O2, charge -1, SMILES CCCCC/C=C\C/C=C\C/C=C\CCCCCCC(=O)[O-]
- a reduced two electron carrier (MNXM36; metacycM:Donor-H2), H4*, charge 0, SMILES [H][*]([H])([H])[H]
- O2 (MNXM735438; chebi:15379), O2, charge 0, SMILES O=O
EC numbers: 1.14.19.-

The same reaction in each source database:
- ModelSEED rxn24837 (di-homo-gamma-linolenate delta5 desaturase; RXN-8346.c): O2 + 8,11,14-Icosatrienoate + Donor-H2 = 2 H2O + Arachidonate + Acceptor
- ModelSEED rxn24838 (di-homo-gamma-linolenate delta5 desaturase; RXN-8346.v): O2 + 8,11,14-Icosatrienoate + Donor-H2 = 2 H2O + Arachidonate + Acceptor
